Pathway: selenocysteinyl-tRNA(Sec) biosynthesis
Organism: Klebsiella pneumoniae subsp. pneumoniae (strain ATCC 700721 / MGH 78578)

Class: Aminoacyl-tRNA biosynthesis

Sub-pathway: L-seryl-tRNA(Sec) from L-serine and tRNA(Sec)
Step 1 of 1: Serine--tRNA ligase, gene serS (KPN78578_09000), UniProt A6T6Z0, EC 6.1.1.11
  tRNA(Ser) + L-serine + ATP = L-seryl-tRNA(Ser) + AMP + diphosphate + H(+) [RHEA:12292]
  tRNA(Sec) + L-serine + ATP = L-seryl-tRNA(Sec) + AMP + diphosphate + H(+) [RHEA:42580]
  Location: Cytoplasm
  Function: Catalyzes the attachment of serine to tRNA(Ser). Is also able to aminoacylate tRNA(Sec) with serine, to form the misacylated tRNA L-seryl-tRNA(Sec), which will be further converted into selenocysteinyl-tRNA(Sec).
  Evidence for the pathway: by sequence model

Sub-pathway: selenocysteinyl-tRNA(Sec) from L-seryl-tRNA(Sec) (bacterial route)
Step 1 of 1: L-seryl-tRNA(Sec) selenium transferase, gene selA (KPN78578_39010), UniProt A6TFJ1, EC 2.9.1.1
  L-seryl-tRNA(Sec) + selenophosphate + H(+) = L-selenocysteinyl-tRNA(Sec) + phosphate [RHEA:22728]
  Cofactors: pyridoxal 5'-phosphate
  Location: Cytoplasm
  Evidence for the pathway: by sequence model
